MNXR166830: putidaredoxin--NAD(+) reductase

Reaction: 2 oxidized [2Fe-2S]-[putidaredoxin] (MNXM1090840) + NADH (MNXM10) = 2 reduced [2Fe-2S]-[putidaredoxin] (MNXM1090841) + NAD(+) (MNXM8)
Not balanced or not checked.
EC numbers: 1.18.1.5 (putidaredoxin--NAD(+) reductase)

The same reaction in each source database:
- Rhea 33063: 2 reduced [2Fe-2S]-[putidaredoxin] + NAD(+) + H(+) = 2 oxidized [2Fe-2S]-[putidaredoxin] + NADH
